γ-butyrolactone biosynthesis

ModelSEED biochemistry holds 13 reactions in this class.

Broader classes: Hormone Biosynthesis

Pathways whose reactions all fall in this class (3):
- A-factor γ-butyrolactone biosynthesis (4 reactions)
- IM-2 type γ-butyrolactones biosynthesis (5 reactions)
- virginiae butanolide type γ-butyrolactones biosynthesis (5 reactions)